1-(4-dimethylaminomethylphenyl)-8,9-dihydro-7H-2,7,9a-benzo(cd)azulen-6-one
Cricetulus griseus, Comparative Toxicogenomics Database, MeSH C479234

Effects on cell and tissue processes:
- [1-(4-dimethylaminomethylphenyl)-8,9-dihydro-7H-2,7,9a-benzo(cd)azulen-6-one results in increased cellular response to ionizing radiation] which results in increased cell death, in CHO Cells (PMID 29970481)
- 1-(4-dimethylaminomethylphenyl)-8,9-dihydro-7H-2,7,9a-benzo(cd)azulen-6-one inhibits the reaction [[8-dibenzothiophen-4-yl-2-morpholin-4-yl-chromen-4-one results in increased cellular response to ionizing radiation] which results in increased programmed DNA elimination by chromosome breakage], in CHO Cells (PMID 29970481)
- 1-(4-dimethylaminomethylphenyl)-8,9-dihydro-7H-2,7,9a-benzo(cd)azulen-6-one results in increased cellular response to ionizing radiation, in CHO Cells (PMID 29970481)
- [1-(4-dimethylaminomethylphenyl)-8,9-dihydro-7H-2,7,9a-benzo(cd)azulen-6-one results in increased cellular response to ionizing radiation] which results in increased double-strand break repair, in CHO Cells (PMID 29970481)
- [1-(4-dimethylaminomethylphenyl)-8,9-dihydro-7H-2,7,9a-benzo(cd)azulen-6-one results in increased cellular response to ionizing radiation] which results in increased expression of H2AX protein, in CHO Cells (PMID 29970481)
